colorectal
Organism: Homo sapiens
Source: CancerGeneCensus, tumour types somatic

Members (8):
EIF3E, MSH6, PTPRK, RSPO2, RSPO3, TCF7L2, VTI1A, WDCP